PTBP3: innate immunity interactions
Curated in InnateDB. Organism: Homo sapiens.

BMI1 physically associates with PTBP3 (physical association). coimmunoprecipitation, epithelial cell, prostate gland, PMID 24457600